A KEGG ortholog group

Diseases
  Chorea, childhood-onset, with psychomotor retardation (H02367)

Functional classification
  KEGG Orthology (KO) > Brite Hierarchies > Protein families: signaling and cellular processes > G protein-coupled receptors
  G protein-coupled receptors > Rhodopsin family > Others > Orphan GPCRs / unclassified GPCRs

Name of this ortholog: G protein-coupled receptor 88
KEGG ortholog K08422
Symbol: GPR88

Genes in model organisms
  Homo sapiens (human): GPR88
  Mus musculus (house mouse): Gpr88
  Rattus norvegicus (rat): Gpr88
  Danio rerio (zebrafish): gpr88

References
  Mizushima K et al. A novel G-protein-coupled receptor gene expressed in striatum. Genomics 69:314-21 (2000) PMID:11056049
